SOX4: innate immunity interactions
Curated in InnateDB. Organism: Homo sapiens.

SOX4 interacts with ELAVL1 (physical association; SOX4 rna). anti bait coimmunoprecipitation, epithelial cell, cervical cancer cell line, PMID 19322201